Tolazamide Drug Metabolism Action Pathway (SMP0143276, PW144944)

Organism: Homo sapiens
Category: Metabolite Pathway / Drug Action

Compounds and other labels in the diagram
Tolazamide